# Glycerophospholipid Metabolism (SMP0002392, PW002493)

Organism: Saccharomyces cerevisiae
Category: Metabolite Pathway / Metabolic

## Description
The metabolism of glycerophospholipid begins with glycerone phosphate either reacting with glycerol-3-phosphate dehydrogenase resulting in the release of glycerol-3-phosphate or it can react with glycerol-3-phosphate O-acyltransferase / dihydroxyacetone phosphate acyltransferase resulting in the release of a 1-acylglycerone 3-phosphate. Glycerol-3-phosphate reacts with glycerol-3-phosphate O-acyltransferase resulting in the release of an acyl glycerol phosphate. 1-acylglycerone 3-phosphate 1-acyl dihydroxyacetone phosphate reductase resulting in the release of a acyl glycerol phosphate. The latter compound then reacts with a oleoyl-CoA: lysophosphatidate acyltransferase resulting in the release of a phosphatidic acid. The latter compound reacts with Phosphatidic acid phosphohydrolase 1 resulting in the release of diacyl glycerol. This compound can be metabolized through a CTP-dependent diacylglycerol kinase 1 resulting in the release of a phosphatidic acid. Diacyl glycerol reacts with cdp-ethanolamine through a bifunctional diacylglycerol cholinephosphotransferase/ethanolaminephosphotransferase resulting in the release of a phosphatidyl ethanolamine.

## Steps
1. NADH + Hydrogen Ion + Glycerone phosphate => NAD + Glycerol 3-phosphate; catalyst: glycerol-3-phosphate dehydrogenase (GPD1, GPD2); EC 1.1.1.8
2. (2E)-Hexadecenoyl-CoA + Glycerol 3-phosphate => Coenzyme A + 1-palmitoylglycerone 3-phosphate; catalyst: NADPH-dependent 1-acyldihydroxyacetone phosphate reductase (AYR1)
3. Hydrogen Ion + 1-palmitoylglycerone 3-phosphate + NADPH => NADP + LPA(16:0/0:0); catalyst: NADPH-dependent 1-acyldihydroxyacetone phosphate reductase (AYR1)
4. Palmitic acid + LPA(16:0/0:0) => Coenzyme A + PA(16:0/16:0); catalyst: oleoyl-CoA: lysophosphatidate acyltransferase (LOA1, ALE1, TGL4, SLC1, TGL5)
5. Water + PA(16:0/16:0) => DG(16:0/16:0/0:0) + Phosphate; catalyst: Phosphatidic acid phosphohydrolase 1 (PAH1); EC 3.1.3.4
6. Cytidine triphosphate + DG(16:0/16:0/0:0) => CDP + Hydrogen Ion + PA(16:0/16:0); catalyst: CTP-dependent diacylglycerol kinase 1 (DGK1); EC 2.7.1.174
7. Palmityl-CoA + Glycerone phosphate <=> Coenzyme A + 1-palmitoylglycerone 3-phosphate; catalyst: glycerol-3-phosphate O-acyltransferase / dihydroxyacetone phosphate acyltransferase (GPT2), Glycerol-3-phosphate O-acyltransferase (GPT2, SCT1); EC 2.3.1.15,2.3.1.42
8. Ethanolamine + Adenosine triphosphate => Adenosine diphosphate + Hydrogen Ion + O-Phosphoethanolamine; catalyst: Ethanolamine kinase (EKI1); EC 2.7.1.82
9. Cytidine triphosphate + Hydrogen Ion + O-Phosphoethanolamine => CDP-Ethanolamine + Pyrophosphate; catalyst: phosphoethanolamine cytidylyltransferase (ECT1); EC 2.7.7.14
10. CDP-Ethanolamine + DG(16:0/16:0/0:0) => Cytidine monophosphate + PE(16:0/16:0) + Hydrogen Ion; catalyst: Ethanolaminephosphotransferase 1 (EPT1)

## Proteins
Ethanolaminephosphotransferase 1 (EPT1, Q9C0D9); Glycerol-3-phosphate O-acyltransferase 2 (GPT2, P36148); Glycerol-3-phosphate O-acyltransferase 1 (SCT1, P32784); acyl-CoA:lyso-phospholipid acyltransferase (ALE1, Q08548); NADPH-dependent 1-acyldihydroxyacetone phosphate reductase (AYR1, P40471); Probable 1-acyl-sn-glycerol-3-phosphate acyltransferase (SLC1, P33333); Lipase 4 (TGL4, P36165); Lysophosphatidic acid:oleoyl-CoA acyltransferase 1 (LOA1, Q06508); Lipase 5 (TGL5, Q12043); Ethanolamine kinase (EKI1, Q03764); phosphoethanolamine cytidylyltransferase (ECT1, P33412); glycerol-3-phosphate O-acyltransferase / dihydroxyacetone phosphate acyltransferase (GPT2, P36148); glycerol-3-phosphate dehydrogenase GPD2 (GPD2, P41911); CTP-dependent diacylglycerol kinase 1 (DGK1, Q12382); Phosphatidic acid phosphohydrolase 1 (PAH1, P32567); glycerol-3-phosphate dehydrogenase (GPD1, Q00055)

## Metabolites
(2E)-Hexadecenoyl-CoA; 1-palmitoylglycerone 3-phosphate; Adenosine diphosphate; Adenosine triphosphate; CDP; CDP-Ethanolamine; Coenzyme A; Cytidine monophosphate; Cytidine triphosphate; DG(16:0/16:0/0:0); Ethanolamine; Glycerol 3-phosphate; Glycerone phosphate; Hydrogen Ion; LPA(16:0/0:0); NAD; NADH; NADP; NADPH; O-Phosphoethanolamine; PA(16:0/16:0); PE(16:0/16:0); Palmitic acid; Palmityl-CoA; Phosphate; Pyrophosphate; Water

## References
PMID 17675291, PMID 16916618, PMID 8408076, PMID 11544256, PMID 16807089, PMID 8982874, PMID 8196651, PMID 7961476, PMID 15210723, PMID 7476212, PMID 8789261, PMID 9169874, PMID 8196765, PMID 24374639, PMID 7608137